A mathematical model (Homo sapiens)

Compartments: compartment (size 1) GO:0005623; No Name (size 1)

Species
- MKKK [compartment]: symbol species_1; initial 300; UniProt P04049 RAF1
- P2 [compartment]: symbol species_10; initial 200; UniProt P51452 DUSP3
- Sig [compartment]: symbol species_11; initial 20; UniProt P61225 RAP2B
- MKKK_P [compartment]: symbol species_2; initial 0; KEGG C00562; UniProt P04049 RAF1
- MKK [compartment]: symbol species_3; initial 1200; UniProt Q02750 MAP2K1
- MKK_P [compartment]: symbol species_4; initial 0; KEGG C00562; UniProt Q02750 MAP2K1
- MKK_PP [compartment]: symbol species_5; initial 0; KEGG C00562; UniProt Q02750 MAP2K1
- MK [compartment]: symbol species_6; initial 1200; UniProt P27361 MAPK3
- MK_P [compartment]: symbol species_7; initial 0; KEGG C00562; UniProt P27361 MAPK3
- MK_PP [compartment]: symbol species_8; initial 0; KEGG C00562; UniProt P27361 MAPK3
- P1 [compartment]: symbol species_9; initial 100; UniProt P51452 DUSP3

Reactions
1. 1: MKKK [compartment] => MKKK_P [compartment]
   modifiers: Sig [compartment] (raises the rate), MKKK [compartment]
   rate = compartment_1 * function_1(species_1, parameter_1, k1, species_11)
   with k1 = 1
   GO:0016310
2. 10: MK_P [compartment] => MK [compartment]
   modifiers: P2 [compartment] (raises the rate), MK [compartment], MKK [compartment] (lowers the rate), MK_PP [compartment] (lowers the rate), MKK_P [compartment] (lowers the rate), MKK_PP [compartment] (lowers the rate), MK_P [compartment]
   rate = compartment_1 * function_10(species_7, species_5, species_4, species_8, species_3, species_6, species_10, parameter_10, parameter_13, parameter_14, parameter_12, parameter_9, k10b)
   with k10b = 0.086
   GO:0016311
3. 2: MKKK_P [compartment] => MKKK [compartment]
   modifiers: MKK [compartment] (lowers the rate), MKK_P [compartment] (lowers the rate), MKK_PP [compartment] (lowers the rate), P1 [compartment] (raises the rate), MKKK [compartment], MKKK_P [compartment]
   rate = compartment_1 * function_2(species_2, species_1, species_9, species_5, species_4, species_3, parameter_11, parameter_2, parameter_5, parameter_6, k2a)
   with k2a = 0.086
   GO:0016311
4. 3: MKK [compartment] => MKK_P [compartment]
   modifiers: MKK_P [compartment], MKK [compartment], MKKK_P [compartment] (raises the rate)
   rate = compartment_1 * function_3(k3, species_2, species_3, parameter_3, species_4, parameter_4)
   with k3 = 0.01
   GO:0016310
5. 4: MKK_P [compartment] => MKK_PP [compartment]
   modifiers: MKK [compartment] (lowers the rate), MKK_P [compartment], MKKK_P [compartment] (raises the rate)
   rate = compartment_1 * function_4(k4, species_2, species_4, parameter_4, species_3, parameter_3)
   with k4 = 15
   GO:0016310
6. 5: MKK_PP [compartment] => MKK_P [compartment]
   modifiers: P2 [compartment] (raises the rate), MKKK_P [compartment] (lowers the rate), MKKK [compartment] (lowers the rate), MK [compartment] (lowers the rate), MKK [compartment] (lowers the rate), P1 [compartment] (raises the rate), MK_PP [compartment] (lowers the rate), MK_P [compartment] (lowers the rate), MKK_P [compartment], MKK_PP [compartment]
   rate = compartment_1 * function_5(species_5, species_4, species_7, species_8, species_9, species_3, species_6, k5a, parameter_5, species_1, species_2, k5b, species_10, parameter_13, parameter_6, parameter_11, parameter_2, parameter_14, parameter_12, parameter_10, parameter_9)
   with k5b = 0.092, k5a = 0.092
   GO:0016311
7. 6: MKK_P [compartment] => MKK [compartment]
   modifiers: P2 [compartment] (raises the rate), MKKK_P [compartment] (lowers the rate), MKKK [compartment] (lowers the rate), MK [compartment] (lowers the rate), MKK [compartment], MK_PP [compartment] (lowers the rate), MK_P [compartment] (lowers the rate), MKK_PP [compartment] (lowers the rate), MKK_P [compartment], P1 [compartment] (raises the rate)
   rate = compartment_1 * function_6(species_9, species_4, species_5, species_7, species_8, species_3, species_6, k6a, parameter_6, species_1, species_2, species_10, parameter_14, parameter_2, parameter_11, parameter_5, k6b, parameter_13, parameter_12, parameter_10, parameter_9)
   with k6b = 0.086, k6a = 0.086
   GO:0016311
8. 7: MK [compartment] => MK_P [compartment]
   modifiers: MK_P [compartment], MK [compartment], MKK_PP [compartment] (raises the rate)
   rate = compartment_1 * function_7(k7, species_5, species_6, parameter_7, species_7, parameter_8)
   with k7 = 0.01
   GO:0016310
9. 8: MK_P [compartment] => MK_PP [compartment]
   modifiers: MK [compartment] (lowers the rate), MK_P [compartment], MKK_PP [compartment] (raises the rate)
   rate = compartment_1 * function_8(k7, species_5, species_7, parameter_8, species_6, parameter_7)
   with k7 = 15
   GO:0016310
10. 9: MK_PP [compartment] => MK_P [compartment]
   modifiers: P2 [compartment] (raises the rate), MK [compartment] (lowers the rate), MKK [compartment] (lowers the rate), MK_P [compartment], MKK_P [compartment] (lowers the rate), P1 [compartment] (lowers the rate), MK_PP [compartment]
   rate = compartment_1 * function_9(species_8, species_9, species_4, species_7, species_3, species_6, species_10, parameter_9, parameter_13, parameter_14, parameter_12, parameter_10, k9b)
   with k9b = 0.092
   GO:0016311

Functions
- function_6(P1, MKK_P, MKK_PP, MK_P, MK_PP, MKK, MK, k6a, K6a, MKKK, MKKK_P, P2, K6b, K2a, Kse1, K5a, k6b, K5b, Kse2, K10b, K9b) = k6a * P1 * MKK_P / K6a / (1 + MKKK_P / K2a + MKKK / Kse1 + MKK_PP / K5a + MKK_P / K6a + MKK / Kse1) + k6b * P2 * MKK_P / K6b / (1 + MKK_PP / K5b + MKK_P / K6b + MKK / Kse2 + MK / Kse2 + MK_P / K10b + MK_PP / K9b)
- function_8(k7, MKK_PP, MK_P, K8, MK, K7) = k7 * MKK_PP * MK_P / K8 / (1 + MK / K7 + MK_P / K8)
- function_9(MK_PP, MKK_PP, MKK_P, MK_P, MKK, MK, P2, K9b, K5b, K6b, Kse2, K10b, k9b) = k9b * P2 * MK_PP / K9b / (1 + MKK_PP / K5b + MKK_P / K6b + MKK / Kse2 + MK / Kse2 + MK_P / K10b + MK_PP / K9b)
- function_7(k7, MKK_PP, MK, K7, MK_P, K8) = k7 * MKK_PP * MK / K7 / (1 + MK / K7 + MK_P / K8)
- function_5(MKK_PP, MKK_P, MK_P, MK_PP, P1, MKK, MK, k5a, K5a, MKKK, MKKK_P, k5b, P2, K5b, K6a, Kse1, K2a, K6b, Kse2, K10b, K9b) = k5a * P1 * MKK_PP / K5a / (1 + MKKK_P / K2a + MKKK / Kse1 + MKK_PP / K5a + MKK_P / K6a + MKK / Kse1) + k5b * P2 * MKK_PP / K5b / (1 + MKK_PP / K5b + MKK_P / K6b + MKK / Kse2 + MK / Kse2 + MK_P / K10b + MK_PP / K9b)
- function_4(k4, MKKK_P, MKK_P, K4, MKK, K3) = k4 * MKKK_P * MKK_P / K4 / (1 + MKK / K3 + MKK_P / K4)
- function_3(k3, MKKK_P, MKK, K3, MKK_P, K4) = k3 * MKKK_P * MKK / K3 / (1 + MKK / K3 + MKK_P / K4)
- function_2(MKKK_P, MKKK, P1, MKK_PP, MKK_P, MKK, Kse1, K2a, K5a, K6a, k2a) = k2a * MKKK_P * P1 / K2a / (1 + MKKK_P / K2a + MKKK / Kse1 + MKK_PP / K5a + MKK_P / K6a + MKK / Kse1)
- function_1(MKKK, K1, k1, Sig) = k1 * Sig * MKKK / (K1 + MKKK)
- function_10(MK_P, MKK_PP, MKK_P, MK_PP, MKK, MK, P2, K10b, K5b, K6b, Kse2, K9b, k10b) = k10b * P2 * MK_P / K10b / (1 + MKK_PP / K5b + MKK_P / K6b + MKK / Kse2 + MK / Kse2 + MK_P / K10b + MK_PP / K9b)

Parameters
parameter_1 (K1) = 100; parameter_10 (K10b) = 108.6; parameter_11 (Kse1) = 0.06; parameter_12 (Kse2) = 0.06; parameter_13 (K5b) = 24.3; parameter_14 (K6b) = 108.6; parameter_2 (K2a) = 54.3; parameter_3 (K3) = 50.5; parameter_4 (K4) = 500; parameter_5 (K5a) = 24.3; parameter_6 (K6a) = 108.6; parameter_7 (K7) = 50.5
parameter_8 (K8) = 500; parameter_9 (K9b) = 24.3

This is sarma4 (SBML model, repository ICB-DCM/solverstudy).

Organism: Homo sapiens